A KEGG ortholog group

## Pathways
  Two-component system (map02020)

## Functional classification
  KEGG Orthology (KO) > Brite Hierarchies > Protein families: signaling and cellular processes > Two-component system
  Two-component system > NarL family > NreB-NreC (dissimilatory nitrate/nitrite reduction)

This ortholog is two-component system, NarL family, response regulator NreC.
KEGG ortholog K07696
Symbol: nreC

## Cross-references
  COG: COG2197
  GO: 0000156

## References
  Fedtke I et al. The nitrate reductase and nitrite reductase operons and the narT gene of Staphylococcus carnosus are positively controlled by the novel two-component system NreBC. J Bacteriol 184:6624-34 (2002) doi:10.1128/JB.184.23.6624-6634.2002
